Organism: Homo sapiens
Source: HGNC, mainclass

Members (16):
CHRNA1, CHRNA10, CHRNA2, CHRNA3, CHRNA4, CHRNA5, CHRNA6, CHRNA7, CHRNA9, CHRNB1, CHRNB2, CHRNB3, CHRNB4, CHRND, CHRNE, CHRNG

Category: Cholinergic receptors nicotinic subunits